Type: peptide

Targets:
- Kv1.1 [Kcna1] (channel blocker, inhibition, non-selective; pIC50 8.3; rat; PMID 9346893)
- Kv1.1 [KCNA1] (channel blocker, inhibition, non-selective; pIC50 8.4; human; PMID 24878374)
- Kv1.2 [KCNA2] (channel blocker, inhibition, non-selective; pIC50 11.2; human; PMID 24878374)
- Kv1.3 [KCNA3] (channel blocker, non-selective; pIC50 10.0-10.3; human; PMID 10961988, 8360176)
- Kv1.7 [Kcna7] (channel blocker; pIC50 6.9; mouse; PMID 9488722)

Ligand: margatoxin